desthiobiotin
Bos taurus, Comparative Toxicogenomics Database, MeSH C004749

Interactions in context:
- desthiobiotin inhibits the reaction [SLC5A6 results in increased uptake of Biotin] (PMID 16033951)
